Dynamics of diet-egg transfer of fatty acids in the teleost fish, red drum (Sciaenops ocellatus)
Dynamics of diet-egg transfer of fatty acids in the teleost fish, red drum (Sciaenops ocellatus). Zhenxin Hou, et al. Philos Trans R Soc Lond B Biol Sci. 2020 Aug 3;375(1804):20190646. PMC7333963, F5

Putative FA biosynthetic pathway for red drum. Arrows show level of activity for each step, based on findings for a closely related species, Nibe croaker []. FA in boldface type are those deemed useful trophic markers in red drum eggs, based on results from the current study. Desaturation reactions are denoted by Δn, where n indicates the carbon position at which a double bond is inserted. Elongation reactions are catalysed by enzymes encoded by genes shown in italics. (Online version in colour.)
